# Mat/Ecp fimbriae major subunit
KEGG ortholog K21964
Symbol: ecpA, matB

[Functional classification]
* KEGG Orthology (KO) > Brite Hierarchies > Protein families: signaling and cellular processes > Secretion system
* Secretion system > Chaperone-usher system > Mat/Ecp fimbriae assembly protein

[Genes in model organisms]
* Escherichia coli K-12 MG1655: ecpA

[References]
* Lehti TA et al. Mat fimbriae promote biofilm formation by meningitis-associated Escherichia coli. Microbiology 156:2408-17 (2010) doi:10.1099/mic.0.039610-0
